Text mining of the figure suggests these Homo sapiens genes: CGAS, TOP2A, MAVS, ATM, TBK1, IRF3, IRF7

Caption: Proposed model for activation of IFN by doxorubicin bypassing IFN antagonism by Ebola virus VP35 protein. Ebola virus VP35 antagonizes IFN responses triggered by RIG-I-like receptors (RLR), which include RIG-I and melanoma differentiation-associated protein 5 (MDA5). RLR detect cytoplasmic double-stranded RNAs (dsRNAs) or RNAs with 5′ triphosphate (5′ pppdsRNA), products of RNA virus replication. The activation of RLR is further facilitated by protein kinase R activator (PACT). Upon activation, RLR signal through the mitochondrial antiviral signaling protein (MAVS) to activate kinases IκB kinase ε (IKKε) and TBK1. These kinases phosphorylate IFN regulatory factor 3 (IRF-3) or IRF-7, which then accumulates in the nucleus and promotes expression of type I IFNs. Doxorubicin treatment results in IFN induction by two independent pathways: the DNA damage repair response pathway involving ATM and DNA sensor machinery cGAS-STING. The DNA damage leads to activation of ATM that triggers activation of an IRF-3 and/or NF-κB response, thus leading to IFN activation. Furthermore, damaged DNA can also be detected by a cytoplasmic DNA sensor, cGAS, which through the STING–TBK1–IRF-3 axis leads to activation of IFN responses. Interestingly, these DNA-mediated IFN activation pathways are not subverted by the presence of Ebola virus VP35 protein. Thus, these data suggest novel avenues for developing antiviral therapeutics.
Paper: Topoisomerase II Inhibitors Induce DNA Damage-Dependent Interferon Responses Circumventing Ebola Virus Immune Evasion. Priya Luthra, et al. mBio. 2017 Mar-Apr;8(2):e00368-17. PMC5380843, F8
Pathway figure: Proposed model for activation of IFN by doxorubicin bypassing IFN antagonism by Ebola virus VP35 protein
